taurocholate(out) + glutarate(in) = taurocholate(in) + glutarate(out)
Rhea reaction RHEA:72159

Left side:
- taurocholate (outside): CHEBI:36257; formula C26H44NO7S, charge -1; SMILES C[C@H](CCC(=O)NCCS(=O)(=O)[O-])[C@H]1CC[C@H]2[C@@H]3[C@H](O)C[C@@H]4C[C@H](O)CC[C@]4(C)[C@H]3C[C@H](O)[C@]12C
- glutarate [glutarate(2−)] (inside): CHEBI:30921; formula C5H6O4, charge -2; SMILES O=C([O-])CCCC(=O)[O-]
Right side:
- taurocholate (inside): CHEBI:36257; formula C26H44NO7S, charge -1; SMILES C[C@H](CCC(=O)NCCS(=O)(=O)[O-])[C@H]1CC[C@H]2[C@@H]3[C@H](O)C[C@@H]4C[C@H](O)CC[C@]4(C)[C@H]3C[C@H](O)[C@]12C
- glutarate [glutarate(2−)] (outside): CHEBI:30921; formula C5H6O4, charge -2; SMILES O=C([O-])CCCC(=O)[O-]
Reaction SMILES (left to right): [H][C@@]12C[C@H](O)CC[C@]1(C)[C@@]1([H])C[C@H](O)[C@@]3(C)[C@@]([H])(CC[C@]3([H])[C@H](C)CCC(=O)NCCS(=O)(=O)[O-])[C@]1([H])[C@H](O)C2.O=C([O-])CCCC(=O)[O-]>>[H][C@@]12C[C@H](O)CC[C@]1(C)[C@@]1([H])C[C@H](O)[C@@]3(C)[C@@]([H])(CC[C@]3([H])[C@H](C)CCC(=O)NCCS(=O)(=O)[O-])[C@]1([H])[C@H](O)C2.O=C([O-])CCCC(=O)[O-]
Status: approved, transport across a membrane, chemically balanced.

Enzymes curated in Swiss-Prot (11 proteins, 8 organisms):
- Homo sapiens (Human): SLC22A24, Steroid transmembrane transporter SLC22A24 (Q8N4F4; experimental; PMID:31553721); SLC22A8, Organic anion transporter 3 (Q8TCC7; curator inference; PMID:11306713)
- Equus caballus (Horse): SLC22A24, Steroid transmembrane transporter SLC22A24 (A0A3Q2IDB4; curator inference; PMID:31553721)
- Macaca fascicularis (Crab-eating macaque) (Cynomolgus monkey): SLC22A8, Organic anion transporter 3 (Q4W8A2; by similarity)
- Mus musculus (Mouse): Slc22a8, Organic anion transporter 3 (O88909; curator inference; PMID:12011098)
- Oryctolagus cuniculus (Rabbit): SLC22A24, Steroid transmembrane transporter SLC22A24 (G1SZD9; curator inference; PMID:31553721); SLC22A8, Organic anion transporter 3 (Q8HY24; by similarity)
- Pongo abelii (Sumatran orangutan) (Pongo pygmaeus abelii): SLC22A8, Organic anion transporter 3 (Q5R9C4; by similarity); SLC22A24, Steroid transmembrane transporter SLC22A24 (Q5RC45; by similarity)
- Rattus norvegicus (Rat): Slc22a8, Organic anion transporter 3 (Q9R1U7; by similarity)
- Sus scrofa (Pig): SLC22A8, Organic anion transporter 3 (Q70BM6; by similarity)

Literature: PMID:31553721
